A compound

Properties:
- Formula: C50H73N15O11
- Exact mass: 1059.5614
- Mol weight: 1060.21
- Sequence: Arg Pro Pro Gly Phe Ser Pro Phe Arg
- Type: Peptide
- Organism: Homo sapiens

Pathways:
- Complement and coagulation cascades (map04610)

Networks:
- Coagulation cascade (nt06514)

Classification:
- Compounds with biological roles > Hormones and transmitters > Peptide hormones > this compound
- Bioactive peptides > Cardiovascular peptides > this compound

The compound described above: Bradykinin
KEGG compound C00306

Cross-references:
- CAS: 58-82-2
- PubChem: 3600
- NIKKAJI: J10.684D
